# hsa-miR-3152-5p

Organism: Homo sapiens
Source: miRTarBase
Content: experimentally tested microRNA to target interactions; genes are those of the organism named

Weak evidence from HITS-CLIP, PMID 19536157 (17):
NXPH3, BLVRA, PARL, LCAT, ABI2, TRAF1, RO60, MOB3A, NUDT18, KCNK1, FLYWCH1, THRB, STX1B, AJAP1, DMGDH, BRMS1, NLRP12

Weak evidence from HITS-CLIP, PMID 23824327 (45):
KLF8, MSANTD3, CABP4, OMA1, LRRC55, SORBS2, INIP, MTA3, KIAA1143, RNF19B, WSB1, C3orf36, PEX26, PHAX, PDE12, RFC2, MARCHF6, POU3F2, WWC2, GIN1, CALCOCO2, RSBN1, FGD4, IRGQ, PRPSAP1,
DYRK1A, KIAA0319, FAIM2, TAPBP, TUBGCP5, TNFRSF10A, C1orf115, GNPNAT1, CYBB, VLDLR, SNX9, DDX19B, RAD54L2, PDLIM3, LRP10, FAM124A, LGALS8, SOWAHA, RAB5B, NUCB1

Weak evidence from HITS-CLIP, PMID 27418678 (3):
- C21orf91 (chromosome 21 open reading frame 91)
- OSBPL10 (oxysterol binding protein like 10)
- TNFSF10 (TNF superfamily member 10)

Weak evidence from PAR-CLIP, PMID 20371350 (2):
ISCA1, SIX4

Weak evidence from PAR-CLIP, PMID 21572407 (2):
GOLGA7, LRIF1

Weak evidence from PAR-CLIP, PMID 22012620 (3):
MAPK14, STARD4, LIMA1

Weak evidence from PAR-CLIP, PMID 23446348 (3):
- ARK2N (arkadia (RNF111) N-terminal like PKA signaling regulator 2N)
- BZW1 (basic leucine zipper and W2 domains 1)
- KBTBD8 (kelch repeat and BTB domain containing 8)

Weak evidence from PAR-CLIP, PMID 23592263 (3):
AHR NDUFA2 SET

Weak evidence from PAR-CLIP, PMID 26701625 (2):
AURKA ZFP36
